Curated chemical-gene interactions, Comparative Toxicogenomics Database
Organism: Homo sapiens

The compound results in increased activity of protein:
- STS (PMID 16178010)

Interactions in context:
- the compound binds to and results in increased activity of RARB protein (PMID 16178010)
- the compound binds to and results in increased activity of RARG protein (PMID 16178010)

Compound: AGN 190299 (MeSH C090766)
